ATP2C1: innate immunity interactions
Curated in InnateDB. Organism: Homo sapiens.

- ADRB2 interacts with ATP2C1 (physical association). affinity chromatography technology, epithelial cell, embryonic kidney cell line, PMID 23798571
- ATP2C1 interacts with ELAVL1 (physical association; ATP2C1 rna). anti bait coimmunoprecipitation, epithelial cell, cervical cancer cell line, PMID 19322201